Pathway figure: Cytotoxic agents impact the Bcl-2 rheostat
Paper: How cell death shapes cancer. V Labi, et al. Cell Death Dis. 2015 Mar;6(3):e1675. PMC4385913, Figure 1
Possible Homo sapiens genes, matched automatically to the figure's text: BAD, BMF, BAX

Caption: Cytotoxic agents impact the Bcl-2 rheostat. The pro- and anti-apoptotic BCL-2 family proteins closely interact at the mitochondrial membrane and regulate the intrinsic apoptosis pathway. Cellular stress causes activation of pro-apoptotic BCL-2 proteins from the BH3-only sub-group (BIM, PUMA etc.). These bind to and inhibit their anti-apoptotic antagonists (BCL-2, MCL-1 etc.), thus releasing and activating the downstream effectors BAK and BAX. Mitochondrial membrane permeabilization (MOMP) is triggered, and pro-apoptotic molecules released into the cytoplasm activate caspases (in more detail reviewed by Labi et al.). Conventional cytotoxic agents interfere with upstream signaling pathways converging at the BCL-2 family level. In contrast, BH3-mimetics directly inhibit pro-survival BCL-2 proteins
